A KEGG ortholog group

Reactions catalysed:
- 3-Hydroxyindolin-2-one + [Reduced NADPH---hemoprotein reductase] + Oxygen <=> HBOA + [Oxidized NADPH---hemoprotein reductase] + H2O (R07422)

Pathways:
- Benzoxazinoid biosynthesis (map00402)
- Biosynthesis of various plant secondary metabolites (map00999)
- Metabolic pathways (map01100)
- Biosynthesis of secondary metabolites (map01110)

Modules:
- Benzoxazinoid biosynthesis, indoleglycerol phosphate => DIMBOA-glucoside (M00952)

Functional classification:
- KEGG Orthology (KO) > Brite Hierarchies > Protein families: metabolism > Cytochrome P450
- Enzymes > 1. Oxidoreductases > 1.14  Acting on paired donors, with incorporation or reduction of molecular oxygen > 1.14.14  With reduced flavin or flavoprotein as one donor, and incorporation of one atom of oxygen into the other donor > 1.14.14.109  this ortholog
- Cytochrome P450 > Cytochrome P450, plant type > CYP71 family

This ortholog is 3-hydroxyindolin-2-one monooxygenase.
KEGG ortholog K13225
Symbol: BX4, CYP71C1, CYP71C6
EC: 1.14.14.109

References:
- Frey M et al. Analysis of a chemical plant defense mechanism in grasses. Science 277:696-9 (1997) PMID:9235894 [CYP71C1]
- Frey M et al. Expression of a cytochrome P450 gene family in maize. Mol Gen Genet 246:100-9 (1995) PMID:7823905
- Nomura T et al. Three genomes differentially contribute to the biosynthesis of benzoxazinones in hexaploid wheat. Proc Natl Acad Sci U S A 102:16490-5 (2005) doi:10.1073/pnas.0505156102
- Nomura T et al. Molecular characterization and chromosomal localization of cytochrome P450 genes involved in the biosynthesis of cyclic hydroxamic acids in hexaploid wheat. Mol Genet Genomics 267:210-7 (2002) PMID:11976964 [CYP71C6]
